YcbA regulon
Bacillus subtilis 168, DBTBS 4.1

The GlnK-GlnL (formerly YcbA-YcbB) two-component system positively regulates the expression of the glsA-glnT (formerly ybgJ-ybgH) operon in response to glutamine in the culture medium on Northern analysis.

Consensus sequence: possible motif: repeated TTTTGT
Positions: relative to the transcription start

Activated targets (2):
Operon ybgJ-ybgH
  - ybgJ: SigA promoter, site CAAAATGTTTTTGTCGTATTTTGTATGATTCTGTAGTCTCCATT at -56:-13, Satomura T, et al. (2005): GS FT
  - ybgH
